Plant Extracts (part 14 of 21)
Homo sapiens, Comparative Toxicogenomics Database, MeSH D010936

- [Plant Extracts co-treated with Resveratrol] results in decreased expression of PRAP1 mRNA (PMID 23557933)
- [Plant Extracts co-treated with Resveratrol] results in decreased expression of PRB1 mRNA (PMID 23557933)
- [Plant Extracts co-treated with Resveratrol] results in decreased expression of PRB2 mRNA (PMID 23557933)
- [Plant Extracts co-treated with Resveratrol] results in decreased expression of PRB3 mRNA (PMID 23557933)
- [Plant Extracts co-treated with Resveratrol] results in decreased expression of PRCC mRNA (PMID 23557933)
- [Plant Extracts co-treated with Resveratrol] results in decreased expression of PRDM12 mRNA (PMID 23557933)
- [Plant Extracts co-treated with Resveratrol] results in decreased expression of PRDM13 mRNA (PMID 23557933)
- [Plant Extracts co-treated with Resveratrol] results in decreased expression of PRDM14 mRNA (PMID 23557933)
- [Plant Extracts co-treated with Resveratrol] results in decreased expression of PRDM16 mRNA (PMID 23557933)
- [Plant Extracts co-treated with Resveratrol] results in decreased expression of PRDM16-DT mRNA (PMID 23557933)
- [Plant Extracts co-treated with Resveratrol] results in decreased expression of PRDM8 mRNA (PMID 23557933)
- [Plant Extracts co-treated with Resveratrol] results in decreased expression of PRIMA1 mRNA (PMID 23557933)
- [Plant Extracts co-treated with Resveratrol] results in decreased expression of PRKACG mRNA (PMID 23557933)
- [Plant Extracts co-treated with Resveratrol] results in decreased expression of PRKAG3 mRNA (PMID 23557933)
- [Plant Extracts co-treated with Resveratrol] results in increased expression of PRKCD mRNA (PMID 23557933)
- [Plant Extracts co-treated with Resveratrol] results in increased expression of PRKCI mRNA (PMID 23557933)
- [Plant Extracts co-treated with Resveratrol] results in increased expression of PRKD3 mRNA (PMID 23557933)
- [Plant Extracts co-treated with Resveratrol] results in increased expression of PRKDC mRNA (PMID 23557933)
- [Plant Extracts co-treated with Resveratrol] results in increased expression of PRKY mRNA (PMID 23557933)
- [Plant Extracts co-treated with Resveratrol] results in decreased expression of PRLH mRNA (PMID 23557933)
- [Plant Extracts co-treated with Resveratrol] results in decreased expression of PRLHR mRNA (PMID 23557933)
- [Plant Extracts co-treated with Resveratrol] results in decreased expression of PRM2 mRNA (PMID 23557933)
- [Plant Extracts co-treated with Resveratrol] results in increased expression of PRMT3 mRNA (PMID 23557933)
- [Plant Extracts co-treated with Resveratrol] results in increased expression of PRMT7 mRNA (PMID 23557933)
- [Plant Extracts co-treated with Resveratrol] results in increased expression of PRNP mRNA (PMID 23557933)
- [Plant Extracts co-treated with Resveratrol] results in decreased expression of PROCA1 mRNA (PMID 23557933)
- [Plant Extracts co-treated with Resveratrol] results in decreased expression of PRODH2 mRNA (PMID 23557933)
- [Plant Extracts co-treated with Resveratrol] results in decreased expression of PROK1 mRNA (PMID 23557933)
- [Plant Extracts co-treated with Resveratrol] results in decreased expression of PROKR1 mRNA (PMID 23557933)
- [Plant Extracts co-treated with Resveratrol] results in decreased expression of PROKR2 mRNA (PMID 23557933)
- [Plant Extracts co-treated with Resveratrol] results in decreased expression of PROP1 mRNA (PMID 23557933)
- [Plant Extracts co-treated with Resveratrol] results in decreased expression of PROSER3 mRNA (PMID 23557933)
- [Plant Extracts co-treated with Resveratrol] results in decreased expression of PROX1 mRNA (PMID 23557933)
- Plant Extracts affects the reaction [Lipopolysaccharides affects the expression of PRP4K mRNA] (PMID 28070326)
- [Plant Extracts co-treated with Resveratrol] results in increased expression of PRPF18 mRNA (PMID 23557933)
- [Plant Extracts co-treated with Resveratrol] results in increased expression of PRPF19 mRNA (PMID 23557933)
- [Plant Extracts co-treated with Resveratrol] results in increased expression of PRPF4 mRNA (PMID 23557933)
- [Plant Extracts co-treated with Resveratrol] results in decreased expression of PRPF40B mRNA (PMID 23557933)
- [Plant Extracts co-treated with Resveratrol] results in increased expression of PRPF6 mRNA (PMID 23557933)
- [Plant Extracts co-treated with Resveratrol] results in decreased expression of PRPH2 mRNA (PMID 23557933)
- [Plant Extracts co-treated with Resveratrol] results in increased expression of PRPSAP1 mRNA (PMID 23557933)
- [Plant Extracts co-treated with Resveratrol] results in increased expression of PRPSAP2 mRNA (PMID 23557933)
- [Plant Extracts co-treated with Resveratrol] results in decreased expression of PRR13 mRNA (PMID 23557933)
- [Plant Extracts co-treated with Resveratrol] results in decreased expression of PRR23B mRNA (PMID 23557933)
- [Plant Extracts co-treated with Resveratrol] results in decreased expression of PRR23E mRNA (PMID 23557933)
- [Plant Extracts co-treated with Resveratrol] results in increased expression of PRR3 mRNA (PMID 23557933)
- [Plant Extracts co-treated with Resveratrol] results in decreased expression of PRR35 mRNA (PMID 23557933)
- [Plant Extracts co-treated with Resveratrol] results in decreased expression of PRR7 mRNA (PMID 23557933)
- [Plant Extracts co-treated with Resveratrol] results in decreased expression of PRRC2A mRNA (PMID 23557933)
- [Plant Extracts co-treated with Resveratrol] results in increased expression of PRRC2B mRNA (PMID 23557933)
- [Plant Extracts co-treated with Resveratrol] results in decreased expression of PRRG2 mRNA (PMID 23557933)
- [Plant Extracts co-treated with Resveratrol] results in increased expression of PRRG4 mRNA (PMID 23557933)
- [Plant Extracts co-treated with Resveratrol] results in decreased expression of PRRT1 mRNA (PMID 23557933)
- [Plant Extracts co-treated with Resveratrol] results in decreased expression of PRRX2 mRNA (PMID 23557933)
- [Plant Extracts co-treated with Resveratrol] results in decreased expression of PRSS12 mRNA (PMID 23557933)
- [Plant Extracts co-treated with Resveratrol] results in decreased expression of PRSS22 mRNA (PMID 23557933)
- [Plant Extracts co-treated with Resveratrol] results in decreased expression of PRSS27 mRNA (PMID 23557933)
- [Plant Extracts co-treated with Resveratrol] results in decreased expression of PRSS35 mRNA (PMID 23557933)
- [Plant Extracts co-treated with Resveratrol] results in decreased expression of PRSS36 mRNA (PMID 23557933)
- [Plant Extracts co-treated with Resveratrol] results in decreased expression of PRSS41 mRNA (PMID 23557933)
- [Plant Extracts co-treated with Resveratrol] results in decreased expression of PRSS42P mRNA (PMID 23557933)
- [Plant Extracts co-treated with Resveratrol] results in decreased expression of PRSS45P mRNA (PMID 23557933)
- [Plant Extracts co-treated with Resveratrol] results in decreased expression of PRSS54 mRNA (PMID 23557933)
- [Plant Extracts co-treated with Resveratrol] results in decreased expression of PRSS58 mRNA (PMID 23557933)
- [Plant Extracts co-treated with Resveratrol] results in increased expression of PRXL2A mRNA (PMID 23557933)
- [Plant Extracts co-treated with Resveratrol] results in decreased expression of PRXL2B mRNA (PMID 23557933)
- [Plant Extracts co-treated with Resveratrol] results in decreased expression of PSD mRNA (PMID 23557933)
- [Plant Extracts co-treated with Resveratrol] results in increased expression of PSEN1 mRNA (PMID 23557933)
- [Plant Extracts co-treated with Resveratrol] results in decreased expression of PSENEN mRNA (PMID 23557933)
- [Plant Extracts co-treated with Resveratrol] results in decreased expression of PSG5 mRNA (PMID 23557933)
- [Plant Extracts co-treated with Resveratrol] results in increased expression of PSMA2 mRNA (PMID 23557933)
- [Plant Extracts co-treated with Resveratrol] results in increased expression of PSMA3 mRNA (PMID 23557933)
- [Plant Extracts co-treated with Resveratrol] results in increased expression of PSMA6 mRNA (PMID 23557933)
- [Plant Extracts co-treated with Resveratrol] results in increased expression of PSMA7 mRNA (PMID 23557933)
- [Plant Extracts co-treated with Resveratrol] results in increased expression of PSMB1 mRNA (PMID 23557933)
- [Plant Extracts co-treated with Resveratrol] results in increased expression of PSMB5 mRNA (PMID 23557933)
- [Plant Extracts co-treated with Resveratrol] results in decreased expression of PSMB6 mRNA (PMID 23557933)
- [Plant Extracts co-treated with Resveratrol] results in increased expression of PSMB6 mRNA (PMID 23557933)
- [Plant Extracts co-treated with Resveratrol] results in increased expression of PSMB8 mRNA (PMID 23557933)
- [Plant Extracts co-treated with Resveratrol] results in increased expression of PSMC2 mRNA (PMID 23557933)
- [Plant Extracts co-treated with Resveratrol] results in increased expression of PSMC3 mRNA (PMID 23557933)
- [Plant Extracts co-treated with Resveratrol] results in increased expression of PSMC5 mRNA (PMID 23557933)
- [Plant Extracts co-treated with Resveratrol] results in increased expression of PSMC6 mRNA (PMID 23557933)
- [Plant Extracts co-treated with Resveratrol] results in increased expression of PSMD1 mRNA (PMID 23557933)
- [Plant Extracts co-treated with Resveratrol] results in increased expression of PSMD12 mRNA (PMID 23557933)
- [Plant Extracts co-treated with Resveratrol] results in increased expression of PSMD6 mRNA (PMID 23557933)
- [Plant Extracts co-treated with Resveratrol] results in increased expression of PSMD7 mRNA (PMID 23557933)
- [Plant Extracts co-treated with Resveratrol] results in increased expression of PSME3IP1 mRNA (PMID 23557933)
- [Plant Extracts co-treated with Resveratrol] results in decreased expression of PSORS1C1 mRNA (PMID 23557933)
- [Plant Extracts co-treated with Resveratrol] results in decreased expression of PSORS1C2 mRNA (PMID 23557933)
- [Plant Extracts co-treated with Resveratrol] results in increased expression of PSPC1 mRNA (PMID 23557933)
- [Plant Extracts co-treated with Resveratrol] results in decreased expression of PSPN mRNA (PMID 23557933)
- [Plant Extracts co-treated with Resveratrol] results in decreased expression of PSRC1 mRNA (PMID 23557933)
- [Plant Extracts co-treated with Resveratrol] results in increased expression of PSTPIP1 mRNA (PMID 23557933)
- [Plant Extracts co-treated with Resveratrol] results in increased expression of PSTPIP2 mRNA (PMID 23557933)
- [Plant Extracts co-treated with Resveratrol] results in increased expression of PTCD2 mRNA (PMID 23557933)
- [Plant Extracts co-treated with Resveratrol] results in increased expression of PTER mRNA (PMID 23557933)
- [Plant Extracts co-treated with Resveratrol] results in decreased expression of PTGER2 mRNA (PMID 23557933)
- [Plant Extracts co-treated with Resveratrol] results in increased expression of PTGER2 mRNA (PMID 23557933)
- [Plant Extracts co-treated with Resveratrol] results in decreased expression of PTGIS mRNA (PMID 23557933)
- 4-((3-bromophenyl)amino)-6,7-dimethoxyquinazoline inhibits the reaction [Plant Extracts results in increased expression of PTGS2 mRNA] (PMID 25051199)
- AG 1879 inhibits the reaction [Plant Extracts results in increased expression of PTGS2 mRNA] (PMID 25051199)
- AG 1879 inhibits the reaction [Plant Extracts results in increased expression of PTGS2 protein] (PMID 25051199)
- Plant Extracts inhibits the reaction [TNF protein results in increased expression of PTGS2 protein] (PMID 18841906)
- [Plant Extracts results in increased abundance of Cannabinoids] inhibits the reaction [TNF protein results in increased expression of PTGS2 mRNA] (PMID 31250491)
- PTGS2 protein results in increased susceptibility to Plant Extracts (PMID 22563892)
- [Plant Extracts co-treated with Resveratrol] results in decreased expression of PTH2 mRNA (PMID 23557933)
- [Plant Extracts co-treated with Resveratrol] results in decreased expression of PTHLH mRNA (PMID 23557933)
- 1,2,4,5-benzenetetraamine promotes the reaction [Plant Extracts results in decreased phosphorylation of PTK2 protein] (PMID 28371048)
- Plant Extracts promotes the reaction [1,2,4,5-benzenetetraamine results in decreased expression of PTK2 protein modified form] (PMID 28371048)
- [Plant Extracts co-treated with Resveratrol] results in decreased expression of PTK7 mRNA (PMID 23557933)
- [Plant Extracts co-treated with Resveratrol] results in decreased expression of PTMS mRNA (PMID 23557933)
- [Plant Extracts co-treated with Resveratrol] results in decreased expression of PTOV1 mRNA (PMID 23557933)
- [Plant Extracts co-treated with Resveratrol] results in increased expression of PTPN11 mRNA (PMID 23557933)
- [Plant Extracts co-treated with Resveratrol] results in increased expression of PTPRA mRNA (PMID 23557933)
- [Plant Extracts co-treated with Resveratrol] results in decreased expression of PTPRCAP mRNA (PMID 23557933)
- [Plant Extracts co-treated with Resveratrol] results in decreased expression of PTPRN mRNA (PMID 23557933)
- [Plant Extracts co-treated with Resveratrol] results in decreased expression of PTPRN2 mRNA (PMID 23557933)
- [Plant Extracts co-treated with Resveratrol] results in decreased expression of PTPRU mRNA (PMID 23557933)
- [Plant Extracts co-treated with Resveratrol] results in increased expression of PTRH2 mRNA (PMID 23557933)
- [Plant Extracts co-treated with Resveratrol] results in increased expression of PTTG1IP mRNA (PMID 23557933)
- [Plant Extracts co-treated with Resveratrol] results in decreased expression of PTX4 mRNA (PMID 23557933)
- [Plant Extracts co-treated with Resveratrol] results in increased expression of PUM3 mRNA (PMID 23557933)
- [Plant Extracts co-treated with Resveratrol] results in increased expression of PUS10 mRNA (PMID 23557933)
- [Plant Extracts co-treated with Resveratrol] results in decreased expression of PVALEF mRNA (PMID 23557933)
- [Plant Extracts co-treated with Resveratrol] results in decreased expression of PVRIG mRNA (PMID 23557933)
- [Plant Extracts co-treated with Resveratrol] results in increased expression of PWP1 mRNA (PMID 23557933)
- [Plant Extracts co-treated with Resveratrol] results in increased expression of PWP2 mRNA (PMID 23557933)
- [Plant Extracts co-treated with Resveratrol] results in decreased expression of PXDNL mRNA (PMID 23557933)
- 1,2,4,5-benzenetetraamine promotes the reaction [Plant Extracts results in decreased phosphorylation of PXN protein] (PMID 28371048)
- Plant Extracts promotes the reaction [1,2,4,5-benzenetetraamine results in decreased expression of PXN protein modified form] (PMID 28371048)
- [Plant Extracts co-treated with Resveratrol] results in decreased expression of PYCR1 mRNA (PMID 23557933)
- [Plant Extracts co-treated with Resveratrol] results in decreased expression of PYDC1 mRNA (PMID 23557933)
- [Plant Extracts co-treated with Resveratrol] results in decreased expression of PYGO2 mRNA (PMID 23557933)
- [Plant Extracts co-treated with Resveratrol] results in decreased expression of PYY mRNA (PMID 23557933)
- [Plant Extracts co-treated with Resveratrol] results in decreased expression of PYY2 mRNA (PMID 23557933)
- [Plant Extracts co-treated with Resveratrol] results in increased expression of QDPR mRNA (PMID 23557933)
- [Plant Extracts co-treated with Resveratrol] results in increased expression of QKI mRNA (PMID 23557933)
- [Plant Extracts co-treated with Resveratrol] results in decreased expression of QPCTL mRNA (PMID 23557933)
- [Plant Extracts co-treated with Resveratrol] results in decreased expression of QPRT mRNA (PMID 23557933)
- [Plant Extracts co-treated with Resveratrol] results in increased expression of QTRT1 mRNA (PMID 23557933)
- [Plant Extracts co-treated with Resveratrol] results in increased expression of QTRT2 mRNA (PMID 23557933)
- [Plant Extracts co-treated with Resveratrol] results in increased expression of R3HCC1L mRNA (PMID 23557933)
- [Plant Extracts co-treated with Resveratrol] results in increased expression of RAB11FIP2 mRNA (PMID 23557933)
- [Plant Extracts co-treated with Resveratrol] results in increased expression of RAB12 mRNA (PMID 23557933)
- [Plant Extracts co-treated with Resveratrol] results in decreased expression of RAB19 mRNA (PMID 23557933)
- [Plant Extracts co-treated with Resveratrol] results in increased expression of RAB1A mRNA (PMID 23557933)
- [Plant Extracts co-treated with Resveratrol] results in increased expression of RAB21 mRNA (PMID 23557933)
- [Plant Extracts co-treated with Resveratrol] results in increased expression of RAB24 mRNA (PMID 23557933)
- [Plant Extracts co-treated with Resveratrol] results in decreased expression of RAB26 mRNA (PMID 23557933)
- [Plant Extracts co-treated with Resveratrol] results in decreased expression of RAB36 mRNA (PMID 23557933)
- [Plant Extracts co-treated with Resveratrol] results in increased expression of RAB3GAP1 mRNA (PMID 23557933)
- [Plant Extracts co-treated with Resveratrol] results in decreased expression of RAB3IL1 mRNA (PMID 23557933)
- [Plant Extracts co-treated with Resveratrol] results in decreased expression of RAB40A mRNA (PMID 23557933)
- [Plant Extracts co-treated with Resveratrol] results in decreased expression of RAB41 mRNA (PMID 23557933)
- [Plant Extracts co-treated with Resveratrol] results in decreased expression of RAB44 mRNA (PMID 23557933)
- [Plant Extracts co-treated with Resveratrol] results in decreased expression of RAB5B mRNA (PMID 23557933)
- [Plant Extracts co-treated with Resveratrol] results in decreased expression of RAB6C mRNA (PMID 23557933)
- [Plant Extracts co-treated with Resveratrol] results in decreased expression of RAB7A mRNA (PMID 23557933)
- [Plant Extracts co-treated with Resveratrol] results in decreased expression of RAB9B mRNA (PMID 23557933)
- [Plant Extracts co-treated with Resveratrol] results in decreased expression of RABAC1 mRNA (PMID 23557933)
- [Plant Extracts co-treated with Resveratrol] results in increased expression of RABEP1 mRNA (PMID 23557933)
- [Plant Extracts co-treated with Resveratrol] results in increased expression of RABGAP1 mRNA (PMID 23557933)
- [Plant Extracts co-treated with Resveratrol] results in increased expression of RABGEF1 mRNA (PMID 23557933)
- [Plant Extracts co-treated with Resveratrol] results in decreased expression of RABL2A mRNA (PMID 23557933)
- [Plant Extracts co-treated with Resveratrol] results in decreased expression of RABL2B mRNA (PMID 23557933)
- [Plant Extracts results in increased abundance of Cannabinoids] inhibits the reaction [TNF protein results in increased expression of RAC1 mRNA] (PMID 31250491)
- [Plant Extracts co-treated with Resveratrol] results in increased expression of RACGAP1 mRNA (PMID 23557933)
- [Plant Extracts co-treated with Resveratrol] results in increased expression of RAD1 mRNA (PMID 23557933)
- [Plant Extracts co-treated with Resveratrol] results in increased expression of RAD17 mRNA (PMID 23557933)
- [Plant Extracts co-treated with Resveratrol] results in decreased expression of RAD51 mRNA (PMID 23557933)
- [Plant Extracts co-treated with Resveratrol] results in increased expression of RAD51 mRNA (PMID 23557933)
- [Plant Extracts co-treated with Resveratrol] results in increased expression of RAE1 mRNA (PMID 23557933)
- [Plant Extracts co-treated with Resveratrol] results in decreased expression of RAET1G mRNA (PMID 23557933)
- [Plant Extracts co-treated with Resveratrol] results in decreased expression of RAET1L mRNA (PMID 23557933)
- [Plant Extracts co-treated with Resveratrol] results in decreased expression of RAI2 mRNA (PMID 23557933)
- [Plant Extracts co-treated with Resveratrol] results in increased expression of RALB mRNA (PMID 23557933)
- [Plant Extracts co-treated with Resveratrol] results in increased expression of RALGAPA1 mRNA (PMID 23557933)
- [Plant Extracts co-treated with Resveratrol] results in increased expression of RALGAPB mRNA (PMID 23557933)
- [Plant Extracts co-treated with Resveratrol] results in decreased expression of RAMP2 mRNA (PMID 23557933)
- [Plant Extracts co-treated with Resveratrol] results in increased expression of RANBP1 mRNA (PMID 23557933)
- [Plant Extracts co-treated with Resveratrol] results in increased expression of RANBP2 mRNA (PMID 23557933)
- [Plant Extracts co-treated with Resveratrol] results in decreased expression of RAP1GAP mRNA (PMID 23557933)
- [Plant Extracts co-treated with Resveratrol] results in decreased expression of RARA mRNA (PMID 23557933)
- [Plant Extracts co-treated with Resveratrol] results in increased expression of RARS1 mRNA (PMID 23557933)
- [Plant Extracts co-treated with Resveratrol] results in increased expression of RARS2 mRNA (PMID 23557933)
- [Plant Extracts co-treated with Resveratrol] results in increased expression of RASA2 mRNA (PMID 23557933)
- [Plant Extracts co-treated with Resveratrol] results in decreased expression of RASD1 mRNA (PMID 23557933)
- [Plant Extracts co-treated with Resveratrol] results in decreased expression of RASD2 mRNA (PMID 23557933)
- [Plant Extracts co-treated with Resveratrol] results in decreased expression of RASEF mRNA (PMID 23557933)
- [Plant Extracts co-treated with Resveratrol] results in decreased expression of RASL10B mRNA (PMID 23557933)
- [Plant Extracts co-treated with Resveratrol] results in increased expression of RASSF1 mRNA (PMID 23557933)
- [Plant Extracts co-treated with Resveratrol] results in increased expression of RASSF2 mRNA (PMID 23557933)
- [Plant Extracts co-treated with Resveratrol] results in decreased expression of RASSF7 mRNA (PMID 23557933)
- [Plant Extracts co-treated with Resveratrol] results in decreased expression of RAVER1 mRNA (PMID 23557933)
- [Plant Extracts co-treated with Resveratrol] results in decreased expression of RAX2 mRNA (PMID 23557933)
- [Plant Extracts co-treated with Resveratrol] results in increased expression of RBAK mRNA (PMID 23557933)
- [Plant Extracts co-treated with Resveratrol] results in increased expression of RBBP5 mRNA (PMID 23557933)
- [Plant Extracts co-treated with Resveratrol] results in decreased expression of RBBP8NL mRNA (PMID 23557933)
- [Plant Extracts co-treated with Resveratrol] results in increased expression of RBBP9 mRNA (PMID 23557933)
- [Plant Extracts co-treated with Resveratrol] results in increased expression of RBIS mRNA (PMID 23557933)
- [Plant Extracts co-treated with Resveratrol] results in increased expression of RBL2 mRNA (PMID 23557933)
- [Plant Extracts co-treated with Resveratrol] results in increased expression of RBM12B mRNA (PMID 23557933)
- [Plant Extracts co-treated with Resveratrol] results in increased expression of RBM15 mRNA (PMID 23557933)
- [Plant Extracts co-treated with Resveratrol] results in increased expression of RBM17 mRNA (PMID 23557933)
- [Plant Extracts co-treated with Resveratrol] results in increased expression of RBM19 mRNA (PMID 23557933)
- [Plant Extracts co-treated with Resveratrol] results in increased expression of RBM28 mRNA (PMID 23557933)
- [Plant Extracts co-treated with Resveratrol] results in increased expression of RBM34 mRNA (PMID 23557933)
- [Plant Extracts co-treated with Resveratrol] results in increased expression of RBM39 mRNA (PMID 23557933)
- [Plant Extracts co-treated with Resveratrol] results in increased expression of RBM5 mRNA (PMID 23557933)
- [Plant Extracts co-treated with Resveratrol] results in decreased expression of RBP2 mRNA (PMID 23557933)
- [Plant Extracts co-treated with Resveratrol] results in decreased expression of RBP4 mRNA (PMID 23557933)
- [Plant Extracts co-treated with Resveratrol] results in decreased expression of RBPJL mRNA (PMID 23557933)
- [Plant Extracts co-treated with Resveratrol] results in increased expression of RBSN mRNA (PMID 23557933)
- [Plant Extracts co-treated with Resveratrol] results in increased expression of RC3H2 mRNA (PMID 23557933)
- [Plant Extracts co-treated with Resveratrol] results in increased expression of RCBTB1 mRNA (PMID 23557933)
- [Plant Extracts co-treated with Resveratrol] results in increased expression of RCBTB2 mRNA (PMID 23557933)
- [Plant Extracts co-treated with Resveratrol] results in increased expression of RCC2 mRNA (PMID 23557933)
- [Plant Extracts co-treated with Resveratrol] results in increased expression of RCCD1 mRNA (PMID 23557933)
- [Plant Extracts co-treated with Resveratrol] results in increased expression of RCHY1 mRNA (PMID 23557933)
- [Plant Extracts co-treated with Resveratrol] results in increased expression of RCN1 mRNA (PMID 23557933)
- [Plant Extracts co-treated with Resveratrol] results in decreased expression of RD3 mRNA (PMID 23557933)
- [Plant Extracts co-treated with Resveratrol] results in increased expression of RDX mRNA (PMID 23557933)
- [Plant Extracts co-treated with Resveratrol] results in increased expression of RECQL mRNA (PMID 23557933)
- [Plant Extracts co-treated with Resveratrol] results in decreased expression of RECQL4 mRNA (PMID 23557933)
- [Plant Extracts co-treated with Resveratrol] results in decreased expression of REEP2 mRNA (PMID 23557933)
- [Plant Extracts co-treated with Resveratrol] results in increased expression of REEP3 mRNA (PMID 23557933)
- Plant Extracts inhibits the reaction [Oxygen deficiency results in increased expression of REL mRNA] (PMID 23452621)
- [Arsenic Trioxide co-treated with Plant Extracts] results in decreased expression of RELA protein (PMID 26160715)
- [Plant Extracts co-treated with trichostatin A] affects the localization of RELA protein (PMID 18709356)
- Plant Extracts inhibits the reaction [Hydrogen Peroxide results in increased phosphorylation of and affects the localization of RELA protein] (PMID 25305479)
- Plant Extracts inhibits the reaction [Lipopolysaccharides results in increased expression of and affects the localization of RELA protein] (PMID 29217270)
- Plant Extracts inhibits the reaction [Oxygen deficiency affects the localization of RELA protein] (PMID 23452621)
- Plant Extracts inhibits the reaction [Oxygen deficiency results in increased expression of RELA mRNA] (PMID 23452621)
- Plant Extracts inhibits the reaction [[Tetradecanoylphorbol Acetate co-treated with Calcimycin] affects the localization of RELA protein] (PMID 19665545)
- Plant Extracts inhibits the reaction [Tetradecanoylphorbol Acetate results in increased expression of and results in increased activity of RELA protein] (PMID 22634262)
- Plant Extracts inhibits the reaction [TNF protein affects the localization of RELA protein] (PMID 24371453)
- Plant Extracts results in decreased phosphorylation of and affects the localization of RELA protein (PMID 25449198)
- Plant Extracts results in decreased phosphorylation of and results in decreased expression of RELA protein (PMID 23996930)
- Plant Extracts inhibits the reaction [Oxygen deficiency results in increased expression of RELB mRNA] (PMID 23452621)
- [Plant Extracts co-treated with Resveratrol] results in increased expression of RELCH mRNA (PMID 23557933)
- [Plant Extracts co-treated with Resveratrol] results in decreased expression of RELL2 mRNA (PMID 23557933)
- [Plant Extracts co-treated with Resveratrol] results in decreased expression of RELN mRNA (PMID 23557933)
- [Plant Extracts co-treated with Resveratrol] results in decreased expression of REM1 mRNA (PMID 23557933)
- [Plant Extracts co-treated with Resveratrol] results in decreased expression of REN mRNA (PMID 23557933)
- [Plant Extracts co-treated with Resveratrol] results in decreased expression of REPIN1 mRNA (PMID 23557933)
- [Plant Extracts co-treated with Resveratrol] results in decreased expression of RET mRNA (PMID 23557933)
- [Plant Extracts co-treated with Resveratrol] results in decreased expression of RETREG2 mRNA (PMID 23557933)
- [Plant Extracts co-treated with Resveratrol] results in increased expression of REV1 mRNA (PMID 23557933)
- [Plant Extracts co-treated with Resveratrol] results in decreased expression of REXO1L1P mRNA (PMID 23557933)
- [Plant Extracts co-treated with Resveratrol] results in decreased expression of REXO1L2P mRNA (PMID 23557933)
- Plant Extracts affects the reaction [Lipopolysaccharides affects the expression of RFC3 mRNA] (PMID 28070326)
- [Plant Extracts co-treated with Resveratrol] results in increased expression of RFC5 mRNA (PMID 23557933)
- [Plant Extracts co-treated with Resveratrol] results in decreased expression of RFPL4B mRNA (PMID 23557933)
- [Plant Extracts co-treated with Resveratrol] results in increased expression of RFT1 mRNA (PMID 23557933)
- [Plant Extracts co-treated with Resveratrol] results in increased expression of RFWD3 mRNA (PMID 23557933)
- [Plant Extracts co-treated with Resveratrol] results in increased expression of RFX5 mRNA (PMID 23557933)
- [Plant Extracts co-treated with Resveratrol] results in increased expression of RGPD3 mRNA (PMID 23557933)
- [Plant Extracts co-treated with Resveratrol] results in increased expression of RGPD4 mRNA (PMID 23557933)
- [Plant Extracts co-treated with Resveratrol] results in increased expression of RGPD5 mRNA (PMID 23557933)
- [Plant Extracts co-treated with Resveratrol] results in decreased expression of RGS17 mRNA (PMID 23557933)
- [Plant Extracts co-treated with Resveratrol] results in decreased expression of RGS7BP mRNA (PMID 23557933)
- [Plant Extracts co-treated with Resveratrol] results in decreased expression of RHBDD3 mRNA (PMID 23557933)
- [Plant Extracts co-treated with Resveratrol] results in decreased expression of RHBDF1 mRNA (PMID 23557933)
- [Plant Extracts co-treated with Resveratrol] results in decreased expression of RHBDL3 mRNA (PMID 23557933)
- [Plant Extracts co-treated with Resveratrol] results in decreased expression of RHCG mRNA (PMID 23557933)
- [Plant Extracts co-treated with Resveratrol] results in increased expression of RHEB mRNA (PMID 23557933)
- [Plant Extracts co-treated with Resveratrol] results in decreased expression of RHO mRNA (PMID 23557933)
